Type: complex
Organism: Homo sapiens

Targets:
1. [this complex] up-regulates the quantity of iron-sulfur cluster (small molecule) by chemical modification. PMID 25347204

Regulator: ISCA1-ISCA2 mitochondrial iron-sulfur protein assembly complex
Identifier: SIGNOR-C641
Members: ISCA1, ISCA2